MALAT1-miR-101-SOX9 feedback loop modulates the chemo-resistance of lung cancer cell to DDP via Wnt signaling pathway
MALAT1-miR-101-SOX9 feedback loop modulates the chemo-resistance of lung cancer cell to DDP via Wnt signaling pathway. Wei Chen, et al. Oncotarget. 2017 Nov 7;8(55):94317-94329. PMC5706876, F6

. A schematic diagram showing the mechanism by which MALAT1/miR-101/SOX9 affects the chemo-resistance of lung cancer cell.

Text mining of the figure suggests these Homo sapiens genes: WNT7A, WNT2, WNT1, WNT8B, WNT7B, WNT4, WNT2B, WNT10B, WNT8A, WNT16, WNT10A, WNT6, WNT11, WNT5A, WNT9B, WNT3, WNT5B, WNT9A, SOX9, WNT3A
